Pathway: dTTP biosynthesis
Organism: Neisseria meningitidis serogroup A / serotype 4A (strain DSM 15465 / Z2491)

Class: Pyrimidine metabolism

Member: Thymidylate synthase, gene thyA (NMA1963), UniProt Q9JT57, EC 2.1.1.45
  dUMP + (6R)-5,10-methylene-5,6,7,8-tetrahydrofolate = 7,8-dihydrofolate + dTMP [RHEA:12104]
  Location: Cytoplasm
  Function: Catalyzes the reductive methylation of 2'-deoxyuridine-5'-monophosphate (dUMP) to 2'-deoxythymidine-5'-monophosphate (dTMP) while utilizing 5,10-methylenetetrahydrofolate (mTHF) as the methyl donor and reductant in the reaction, yielding dihydrofolate (DHF) as a by-product. This enzymatic reaction provides an intracellular de novo source of dTMP, an essential precursor for DNA biosynthesis.
  Evidence for the pathway: by sequence model
